# 2-Methylbenzyl alcohol
KEGG compound C07213

Properties
* Formula: C8H10O
* Exact mass: 122.0732
* Mol weight: 122.16

Reactions
* 2-Methylbenzyl alcohol + NAD+ <=> 2-Methylbenzaldehyde + NADH + H+ (R05348, EC 1.1.1.90)
* o-Xylene + Oxygen + 2 Reduced ferredoxin + 2 H+ <=> 2-Methylbenzyl alcohol + 2 Oxidized ferredoxin + H2O (R05442, EC 1.14.15.26)

Pathways
* Xylene degradation (map00622)
* Metabolic pathways (map01100)
* Microbial metabolism in diverse environments (map01120)
* Degradation of aromatic compounds (map01220)

Modules
* Xylene degradation, xylene => methylbenzoate (M00537)

Cross-references
* CAS: 89-95-2
* PubChem: 9422
* PDB-CCD: ZK2[PDBj]
* NIKKAJI: J132.821B
